UGT1A3 (Homo sapiens): relations recorded in Comparative Toxicogenomics Database
This database curates links between chemicals and genes. Its gene-to-gene pairs are inferred by rule, often only because both genes are linked to the same chemical, so the cited papers may not show a direct effect.

UGT1A3 catalyses a step that follows the step catalysed by ACHE [PMID 12920162, 30080993]; AKR1C3 [PMID 15117964, 15472229, 19010312, 20036328, 30776358]; BCHE [PMID 12920162, 30080993]; CES2 [PMID 8930175, 12920162]; CGB3 [PMID 15117964, 15472229, 22429990, 30776358]; CGB5 [PMID 15117964, 15472229, 22429990, 30776358]; CGB8 [PMID 15117964, 15472229, 22429990, 30776358]; CYP19A1 [PMID 9435150, 15117964, 15472229, 16024248, 16030167, 16054388 and 5 more]; CYP1A1 [PMID 15117964, 15310245, 16167840, 17279779, 32198085]; CYP1A2 [PMID 12401345, 15117964, 15155557, 15310245, 16167840, 17097115 and 12 more]; CYP1B1 [PMID 15310245, 17279779]; CYP2C19 [PMID 9714305, 15117964, 15310245, 15472229, 17279779, 30776358]; CYP2D6 [PMID 12920162, 15625333, 16595712, 21241245]; CYP3A4 [PMID 11950779, 15801541, 18294823, 18720283, 19487251, 19794410 and 4 more]; FSHB [PMID 15117964, 15472229, 17028438, 18535249, 29273543, 30776358]; HSD17B1 [PMID 15117964, 15472229, 16054388, 18855374, 30776358]; HSD17B12 [PMID 15117964, 15472229, 16166196, 17280614, 17641292, 30776358]; HSD17B2 [PMID 15117964, 15472229, 16054388, 30776358]; HSD17B4 [PMID 15117964, 15472229, 16054388, 30776358]; HSD17B7 [PMID 15117964, 15472229, 16054388, 30776358]; IGF2 [PMID 15117964, 15472229, 24055520, 30776358]; SLC22A1 [PMID 15609409, 16738032, 24947867]; SLC22A11 [PMID 12388633, 15117964, 15535975, 15843492]; SLC22A6 [PMID 12388633, 15117964, 15535975, 15843492, 15988124, 21244849]; SLC22A7 [PMID 12388633, 15117964].
UGT1A3 catalyses a step that follows the step catalysed by SLC22A9 [PMID 12388633, 15117964, 15535975, 15843492]; SLCO1A2 [PMID 15609409, 16738032, 24947867]; SLCO1B1 [PMID 10601278, 11950779, 15609409, 16534140, 16738032, 18294823 and 12 more]; SLCO1B3 [PMID 10601278, 11950779, 15609409, 16534140, 16738032, 18294823 and 12 more]; SLCO2A1 [PMID 15609409, 16738032, 24947867]; SLCO2B1 [PMID 10601278, 11950779, 15609409, 16738032, 18294823, 19785645 and 9 more]; SLCO5A1 [PMID 15609409, 16738032, 24947867]; TGFB1 [PMID 15117964, 15472229, 18635743, 30776358]; TNF [PMID 15117964, 15472229, 16030167, 30776358].
UGT1A3 controls consumption of 1-Hydroxypyrene [PMID 15802387]; 17beta-estradiol [PMID 15117964, 15472229, 30776358]; 1H-indene [PMID 15843492]; 2-hydroxy-17beta-estradiol [PMID 15117964]; 2-hydroxyestrone [PMID 15117964]; 2-methoxy-17beta-estradiol [PMID 15117964]; 3-phenylpropionic acid [PMID 15117964]; 4-[(1E)-1,2-diphenylbut-1-en-1-yl]phenol [PMID 29285606]; 4-hydroxyestrone [PMID 15117964]; 4-methylumbelliferone [PMID 15802387, 16023900, 31812603, 33290829]; 4-nitrophenol [PMID 15802387]; Afloqualone [PMID 15475412]; Bropirimine [PMID 14555337]; Grepafloxacin [PMID 15769885]; Muraglitazar [PMID 17898154]; N-hydroxy-PhIP [PMID 15310245]; Nicotine [PMID 14570768]; Resveratrol [PMID 23965644]; Sitafloxacin [PMID 15769885]; acetylsalicylic acid [PMID 15117964]; anthracene-1,8,9-triol [PMID 15117964]; arachidonic acid [PMID 15231852]; benzamidoxime [PMID 15788365]; betulin [PMID 30776358]; bisphenol A [PMID 18990428].
UGT1A3 controls consumption of caffeic acid [PMID 15117964]; calycosin [PMID 25044472]; chenodeoxycholic acid [PMID 17058234, 31128210]; chlorogenic acid [PMID 15117964]; clofibric acid [PMID 15117964]; decanoic acid [PMID 16051554]; diclofenac [PMID 15117964, 15843492]; diethylstilbestrol [PMID 23126256]; diflunisal [PMID 15117964]; diphenylacetic acid [PMID 15117964]; dodecanoic acid [PMID 16051554]; entacapone [PMID 15802387]; estriol [PMID 15117964]; estrone [PMID 15117964, 15472229]; etodolac [PMID 15535975]; etoposide [PMID 17151191]; ezetimibe [PMID 14977865]; farnesol [PMID 15320866]; fenoprofen [PMID 15117964]; ferulic acid [PMID 15117964]; flurbiprofen [PMID 15117964, 15843492]; furosemide [PMID 15117964]; genistein [PMID 15988124]; glabridin [PMID 25765239]; hydratropic acid [PMID 15117964].
UGT1A3 controls consumption of ibuprofen [PMID 15117964, 15843492]; indometacin [PMID 15117964, 15843492]; indoprofen [PMID 15117964]; isovaleric acid [PMID 15117964]; kaempferol [PMID 16738032]; ketoprofen [PMID 15535975, 15843492]; lamotrigine [PMID 17151188]; laropiprant [PMID 17132765]; lithocholic acid [PMID 36473578]; luteolin [PMID 16738032]; mefenamic acid [PMID 15117964]; methoxychlor [PMID 15205390]; methyl salicylate [PMID 15117964]; mono(2-ethylhexyl) phthalate [PMID 27071666]; morphine [PMID 12920162]; moxifloxacin [PMID 15769885]; naproxen [PMID 15535975, 15843492]; obeticholic acid [PMID 31299240]; ofloxacin [PMID 15769885]; ortho-vanillin [PMID 15117964]; paracetamol [PMID 8687483, 15117964, 16258079]; pectolinarigenin [PMID 37797876]; pterostilbene [PMID 23965644]; puerarin [PMID 22648071]; quercetin [PMID 15609409, 16738032].
UGT1A3 controls consumption of raloxifene hydrochloride [PMID 23682072]; salicylic acid [PMID 15117964]; scopoletin [PMID 15802387]; sulindac [PMID 15843492]; sulindac sulfone [PMID 15843492]; trans-cinnamic acid [PMID 15117964]; ursodeoxycholic acid [PMID 31299240]; vanillic acid [PMID 15117964]; vanillin [PMID 15117964]; vorinostat [PMID 25393417].
UGT1A3 controls expression of FGF19 [PMID 22561792].
UGT1A3 controls production of 4-methylumbelliferone beta-D-glucuronide [PMID 31812603, 33290829].
UGT1A3 has its expression controlled by NR1H4 [PMID 20189675]; NR1I3 [PMID 22761658].
UGT1A3 has its state changed by CYP2C9 [PMID 25393417, 25986145]; HSD11B1 [PMID 20189675, 21453287]; VKORC1 [PMID 25393417, 25986145].
UGT1A3 is affected by (+)-epicatechin-3-O-gallate [PMID 22178739]; (-)-epigallocatechin 3-gallate [PMID 22178739]; (S)-colchicine [PMID 25257666]; 17alpha-ethynylestradiol [PMID 25257666]; 17beta-estradiol [PMID 16474171, 25257666, 32145629]; 2,2',4,4',5,5'-hexachlorobiphenyl [PMID 27589886]; 2,3,7,8-tetrachlorodibenzodioxine [PMID 16155002]; 2,8-bis-Trifluoromethyl-4-quinoline carboxylic acid [PMID 25313206]; 22,23-dihydroavermectin B1a [PMID 25257666]; 3,3',4,4',5-pentachlorobiphenyl [PMID 29947894]; 3,6-diaminoacridine [PMID 25257666, 30818834]; 3-methylcholanthrene [PMID 19118567, 28601433]; 4'-epidoxorubicin [PMID 25257666]; 4'-hydroxyacetophenone [PMID 36542898]; 4-\{[(5,5,8,8-tetramethyl-5,6,7,8-tetrahydronaphthalen-2-yl)carbonyl]amino\}benzoic acid [PMID 25257666]; 4-methylumbelliferone [PMID 26875642]; 5-aza-2'-deoxycytidine [PMID 30818834]; 9-aminoacridine [PMID 25257666]; Aroclor 1254 [PMID 17851650]; Atractylenolide II [PMID 36542898]; Cyclopamine [PMID 25257666]; Diphenadione [PMID 25257666]; Docetaxel [PMID 25257666]; Doramectin [PMID 25257666]; Fexaramine [PMID 17567710].
UGT1A3 is affected by GW 4064 [PMID 17567710, 20189675, 21256005, 22178739, 22414727, 22467244 and 7 more]; Licochalcone A [PMID 26875642]; Moxidectin [PMID 25257666]; N(alpha)-methyl-L-tryptophan [PMID 31054353]; Nisoldipine [PMID 25257666]; Nor-9-carboxy-delta9-THC [PMID 30521419]; Omeprazole [PMID 19118567]; Pirarubicin [PMID 25257666]; Rosiglitazone [PMID 25572481]; Selamectin [PMID 25257666]; Shikonin [PMID 31128210]; Vincristine [PMID 25257666]; Zinc deficiency [PMID 18356318]; abamectin [PMID 25257666]; actinomycin D [PMID 25257666]; albendazole [PMID 25257666]; albendazole S-oxide [PMID 25257666]; all-trans-retinoic acid [PMID 17567710, 25257666]; alpha-linolenic acid [PMID 15307955]; alvocidib [PMID 25257666]; amentoflavone [PMID 29470958]; androsterone [PMID 33290829]; apigenin [PMID 25257666]; arachidonic acid [PMID 15307955]; arotinoid acid [PMID 17567710].
UGT1A3 is affected by belinostat [PMID 33290829]; benazepril [PMID 25257666]; benidipine [PMID 25257666]; benomyl [PMID 25257666]; beta-naphthoflavone [PMID 19118567, 28601433]; bifenthrin [PMID 25257666]; bilirubin IXalpha [PMID 15334623]; biochanin A [PMID 25257666]; bisphenol A [PMID 16474171, 24214726, 27257137, 32145629]; bortezomib [PMID 25257666]; butachlor [PMID 20143881]; caffeic acid [PMID 35868516]; carbendazim [PMID 25257666]; chenodeoxycholic acid [PMID 14684751, 15145977, 16037943, 16819505, 17058234, 17567710 and 11 more]; chlorogenic acid [PMID 35868516, 36542898]; cholic acid [PMID 15694933, 22561792]; chrysin [PMID 25257666]; ciclobendazole [PMID 25257666]; cilnidipine [PMID 25257666]; cyfluthrin [PMID 25257666]; cyhalothrin [PMID 25257666]; cypermethrin [PMID 25257666]; daunorubicin [PMID 25257666]; deltamethrin [PMID 25257666]; deoxycholic acid [PMID 17567710, 22531947, 22561792, 25257666, 27871908].
UGT1A3 is affected by diclofenac [PMID 15334623]; digoxin [PMID 25257666]; dipyridamole [PMID 25257666]; dobutamine [PMID 22414727]; docosahexaenoic acid [PMID 15307955]; doxorubicin [PMID 25257666]; emamectin [PMID 25257666]; emetine [PMID 25257666]; ethacridine [PMID 25257666]; ethylestrenol [PMID 25257666]; felodipine [PMID 25257666]; fenbendazole [PMID 25257666]; fenofibrate [PMID 17058234]; fenvalerate [PMID 25257666]; flucythrinate [PMID 25257666]; flunitrazepam [PMID 15334623]; fluoxastrobin [PMID 30818834]; fluvalinate [PMID 25257666]; fulvestrant [PMID 25257666]; galangin [PMID 35063619]; gallocatechin [PMID 22178739]; genistein [PMID 16474171, 25257666]; glycocholic acid [PMID 17567710]; glycodeoxycholic acid [PMID 17567710]; griseofulvin [PMID 25257666].
UGT1A3 is affected by guggulsterone [PMID 22414727, 25257666]; idarubicin [PMID 25257666]; imatinib methanesulfonate [PMID 22414727]; isotretinoin [PMID 25257666]; kadethrin [PMID 25257666]; kaempferol [PMID 35063619]; ketoconazole [PMID 16819505]; lacidipine [PMID 25257666]; lapatinib [PMID 31299240]; lercanidipine [PMID 25257666]; lithocholic acid [PMID 15821044, 20189675, 21543282, 22531947, 22561792, 25257666 and 1 more]; manidipine [PMID 25257666]; mebendazole [PMID 25257666]; mitomycin C [PMID 25257666]; montelukast [PMID 22414727]; morin [PMID 35063619]; myricetin [PMID 35063619]; naphthalenes [PMID 21256005]; nemorubicin [PMID 25257666]; nicardipine [PMID 25257666]; nifedipine [PMID 25257666]; nimodipine [PMID 25257666]; nitrendipine [PMID 25257666]; nocodazole [PMID 25257666]; obeticholic acid [PMID 15911693, 17567710, 27871908, 35688268].
UGT1A3 is affected by osimertinib [PMID 34044055]; oxfendazole [PMID 25257666]; p-Coumaric acid [PMID 35868516]; p-coumaric acid [PMID 35868516]; papaverine [PMID 22414727]; pectolinarigenin; pentamidine [PMID 22414727]; phenobarbital [PMID 35881160]; phenothrin [PMID 25257666]; phenylbutazone [PMID 23126256]; phloretin [PMID 35868516]; phlorizin [PMID 35868516]; picoxystrobin [PMID 30818834]; picropodophyllotoxin [PMID 25257666]; pimecrolimus [PMID 29356861]; pirinixic acid [PMID 17058234, 17151188, 19631232]; platycodin D [PMID 16626693]; podophyllotoxin [PMID 25257666]; polychlorobiphenyl [PMID 16474171]; ponasterone A [PMID 17058234]; pregnenolone 16alpha-carbonitrile [PMID 16155002]; pterostilbene [PMID 31812603]; quercetin [PMID 35063619]; quinolines [PMID 21256005]; rifampicin [PMID 25313206, 25542188, 29356861].
UGT1A3 is affected by rotenone [PMID 30818834]; scoparone [PMID 36542898]; tamibarotene [PMID 25257666]; taurocholic acid [PMID 17567710]; taurodeoxycholic acid [PMID 17567710]; topotecan [PMID 30818834]; triclocarban [PMID 22761658]; trifloxystrobin [PMID 30818834]; ursodeoxycholic acid [PMID 17567710, 25257666]; valproic acid [PMID 29154799, 29501571]; vincaleukoblastine [PMID 25257666]; vinorelbine [PMID 25257666]; warfarin [PMID 25393417].
UGT1A3 is in a complex with FGF19; NR1H4.